MetaCyc pathway: novobiocin biosynthesis

17 reactions in ModelSEED biochemistry, ordered through shared intermediates.

1. rxn01268 | Prephenate:NAD+ oxidoreductase(decarboxylating) | NAD + Prephenate => NADH + CO2 + p-hydroxyphenylpyruvate | EC 1.3.1.12
2. rxn04578 | R06757 | DMAPP + p-hydroxyphenylpyruvate => PPi + 3-Dimethylallyl-4-hydroxyphenylpyruvate | EC 2.5.1.111
3. rxn04579 | R06758 | O2 + 3-Dimethylallyl-4-hydroxyphenylpyruvate => CO2 + 3-Dimethylallyl-4-hydroxymandelic acid | EC 1.13.11.83
4. rxn04580 | R06759 | O2 + 3-Dimethylallyl-4-hydroxymandelic acid => H2O + CO2 + 3-Dimethylallyl-4-hydroxybenzoate | EC 1.13.12.23
5. rxn40247 | 3-dimethylallyl-4-hydroxybenzoate:3-amino-4,7-dihydroxycoumarin ligase (AMP-forming) | ATP + 3-Dimethylallyl-4-hydroxybenzoate + 3-Amino-4,7-dihydroxycoumarin <=> PPi + AMP + 8-Demethylnovobiocic acid | EC 6.3.1.15
6. rxn40248 | S-adenosyl-L-methionine:8-demethylnovobiocic acid C8-methyltransferase | S-Adenosyl-L-methionine + 8-Demethylnovobiocic acid <=> S-Adenosyl-homocysteine + H+ + Novobiocic acid | EC 2.1.1.284
7. rxn04586 | R06770 | Novobiocic acid + dTDP-5-dimethyl-L-lyxose => H+ + dTDP + Desmethyldescarbamoylnovobiocin | EC 2.4.1.302; dG'0 -21.0 +/- 0.7 kcal/mol (eQuilibrator)
8. rxn04587 | R06771 | S-Adenosyl-L-methionine + Desmethyldescarbamoylnovobiocin <=> S-Adenosyl-homocysteine + H+ + Descarbamoylnovobiocin | EC 2.1.1.285
9. rxn04588 | R06772 | Carbamoylphosphate + Descarbamoylnovobiocin => Phosphate + Novobiocin | EC 2.1.3.12
10. rxn01675 | dTTP:alpha-D-glucose-1-phosphate thymidylyltransferase | H+ + Glucose-1-phosphate + TTP <=> PPi + dTDPglucose | EC 2.7.7.24; dG'0 0.2 +/- 0.0 kcal/mol (openTECR)
11. rxn01997 | dTDPglucose 4,6-hydro-lyase | dTDPglucose => H2O + dTDP-4-oxo-6-deoxy-D-glucose | EC 4.2.1.46; dG'0 -9.4 +/- 0.8 kcal/mol (eQuilibrator)
12. rxn40253 | unnamed reaction | NADH + H+ + dTDP-4-oxo-5-C-methyl-L-rhamnose <=> NAD + dTDP-5-dimethyl-L-lyxose | dG'0 -2.2 +/- 0.4 kcal/mol (eQuilibrator)
13. rxn42280 | unnamed reaction | NADP + Beta-OH-Tyr-S-NovH <=> NADPH + 2 H+ + Beta-keto-Tyr-S-NovH
14. rxn48163 | unnamed reaction | NADPH + O2 + H+ + Beta-keto-Tyr-S-NovH <=> H2O + NADP + 2-OH-beta-keto-Tyr-S-NovH
15. rxn42325 | unnamed reaction | 2-OH-beta-keto-Tyr-S-NovH <=> H+ + 3-Amino-4,7-dihydroxycoumarin + ACP
16. rxn43656 | unnamed reaction | ATP + L-Tyrosine + ACP <=> PPi + AMP + Tyr-S-NovH
17. rxn42679 | unnamed reaction | NADPH + O2 + H+ + Tyr-S-NovH <=> H2O + NADP

Classes: Antibiotic Biosynthesis; Secondary Metabolite Biosynthesis

Contains: 3-amino-4,7-dihydroxy-coumarin biosynthesis; 3-dimethylallyl-4-hydroxybenzoate biosynthesis; dTDP-4-O-demethyl-β-L-noviose biosynthesis; dTDP-L-rhamnose biosynthesis